CFP (complement factor properdin)
Signalling relations curated in SPIKE. Organism: Homo sapiens.

Interacts with: CFB (IP) [PMID 16189514]